The Uncharacterized Archaeal 4 TMS Protein (UA4P) Family (TC 9.B.344)
============================================================

Transporter Classification Database family. Class 9: Incompletely Characterized Transport Systems; subclass 9.B: Putative transport proteins.

The Uncharacterized Archaeal 4 TMS Protein (UA4P) Family

The proteins of the UA4P family are usually about 200 aas in length and have 4 TMSs often in a 1 +2 + 1 TMS arrangement. They are found exclusively in archaea, mostly in Lokiarchaeota and Methanomassiliicoccus species. In the latter organisms, there are both 4 and 8 TMS proteins. In the latter, the two halves are both homologous to the 4 TMS proteins. This provides evidence that these proteins may be transporters that function as homodimers of two 4 TMS proteins or as monomers of the 8 TMS proteins.